Pathway: gluconeogenesis
Organism: Methylorubrum extorquens (strain CM4 / NCIMB 13688) (Methylobacterium extorquens)

Class: Carbohydrate biosynthesis

Member: Fructose-1,6-bisphosphatase class 1, gene fbp (Mchl_0943), UniProt B7L270, EC 3.1.3.11
  beta-D-fructose 1,6-bisphosphate + H2O = beta-D-fructose 6-phosphate + phosphate [RHEA:11064]
  Cofactors: Mg(2+)
  Location: Cytoplasm
  Evidence for the pathway: by sequence model
Member: Phosphoenolpyruvate carboxykinase (ATP), gene pckA (Mchl_1921), UniProt B7KVW8, EC 4.1.1.49
  oxaloacetate + ATP = phosphoenolpyruvate + ADP + CO2 [RHEA:18617]
  Cofactors: Mn(2+)
  Location: Cytoplasm
  Evidence for the pathway: by sequence model
